Potassium voltage-gated channel subfamily H member 4 (gene KCNH4, UniProt Q9UQ05, HMDBP08144, locus 17q21.2); also called BEC2, Brain-specific eag-like channel 2, ELK channel 1, ELK1, Ether-a-go-go-like potassium channel 1, Voltage-gated potassium channel subunit Kv12.3

Organism: Homo sapiens
Location: Membrane; Multi-pass membrane protein
General function: Involved in ion channel activity
Specific function: Pore-forming (alpha) subunit of voltage-gated potassium channel. Elicits an outward current, but shows no inactivation. Channel properties may be modulated by cAMP and subunit assembly
Domains: cNMP_binding (PF00027), Ion_trans (PF00520), PAS_3 (PF08447)

Associated metabolites:
Cyclic AMP

Gene Ontology:
Component: cell part; membrane
Function: transferase activity; two-component sensor activity; protein histidine kinase activity; voltage-gated potassium channel activity; potassium channel activity; cation channel activity; ion channel activity; protein kinase activity; ion transmembrane transporter activity; substrate-specific transmembrane transporter activity; transmembrane transporter activity; transporter activity; catalytic activity; signal transducer activity; molecular transducer activity; transferase activity, transferring phosphorus-containing groups; kinase activity
Process: regulation of transcription; potassium ion transport; monovalent inorganic cation transport; biological regulation; regulation of biological process; regulation of metabolic process; transmembrane transport; regulation of macromolecule metabolic process; regulation of gene expression; regulation of cellular process; regulation of transcription, dna-dependent; two-component signal transduction system (phosphorelay); signal transmission; signaling process; cation transport; ion transport; transport; establishment of localization; signal transduction

References:
PMID 16959974, PMID 10455180